Reaction: eicosanoate (MNXM2976) + NADPH (MNXM738702) = NADP(+) (MNXM5) + levopimaradienal (MNXM734867) + H2O (WATER)
Not balanced or not checked.
Compounds:
- eicosanoate (MNXM2976; chebi:32360), C20H39O2, charge -1, SMILES CCCCCCCCCCCCCCCCCCCC(=O)[O-]
- NADPH (MNXM738702; chebi:57783), C21H26N7O17P3, charge -4, SMILES NC(=O)C1=CN([C@@H]2O[C@H](COP(=O)([O-])OP(=O)([O-])OC[C@H]3O[C@@H](N4C=NC5=C4N=CN=C5N)[C@H](OP(=O)([O-])[O-])[C@@H]3O)[C@@H](O)[C@H]2O)C=CC1
- NADP(+) (MNXM5; chebi:58349), C21H25N7O17P3, charge -3, SMILES NC(=O)C1=CC=C[N+]([C@@H]2O[C@H](COP(=O)([O-])OP(=O)([O-])OC[C@H]3O[C@@H](N4C=NC5=C4N=CN=C5N)[C@H](OP(=O)([O-])[O-])[C@@H]3O)[C@@H](O)[C@H]2O)=C1
- levopimaradienal (MNXM734867; metacycM:CPD-8707), C20H30O, charge 0, SMILES CC(C)C1=CC[C@H]2C(=C1)CCC1[C@]2(C)CCC[C@@]1(C)C=O
- H2O (WATER; mnx:WATER), H2O, charge 0, SMILES [H]O[H]

The same reaction in each source database:
- ModelSEED: H2O + NADP + 8 H+ + levopimaradienal = NADPH + Arachidic acid

Names: aldehyde dehydrogenase [NAD(P)+]; ALDEHYDE-DEHYDROGENASE-NADORNOP+-RXN.c.metaexp.ARACHIDIC_ACID_CPD-8707_NADP_NADPH; ALDH; aldehyde:NAD(P)+ oxidoreductase; aldehyde dehydrogenase [NAD(P)(+)]
EC numbers: 1.2.1.5 (aldehyde dehydrogenase [NAD(P)(+)])
Source identifiers: ModelSEED rxn36365
MetaNetX MNXR181683
